Reaction: ADP:thiamin-diphosphate phosphotransferase
KEGG reaction R11319

Equation
Thiamin diphosphate + ADP <=> Thiamin triphosphate + AMP

Compounds
- ADP (C00008, C10H15N5O10P2)
- AMP (C00020, C10H14N5O7P)
- Thiamin diphosphate (C00068, C12H19N4O7P2S)
- Thiamin triphosphate (C03028, C12H20N4O10P3S)

Substrate-product pairs
- Thiamin diphosphate / Thiamin triphosphate (RC00002)

Pathways
- Thiamine metabolism (map00730)
- Metabolic pathways (map01100)

Enzymes
- adenylate kinase (EC 2.7.4.3)

Orthologs
- adenylate kinase (adk, AK, K00939): human 100507855, AK7, AK8, AK1, AK2, AK4, AK5, 390877; budding yeast ADK1; Arabidopsis ADK, AT2G39270, AT3G01820, AT5G35170, AMK2, AT5G50370, ADK1; E. coli adk
